Activation, 5HT2c leads to N/A, Unknown
Key event relationship 750, AOP-Wiki
Upstream event: Activation, 5HT2c
Downstream event: N/A, Unknown

Part of:
- Kidney toxicity induced by activation of 5HT2C (AOP 33)